Organism: Streptococcus thermophilus (strain ATCC BAA-250 / LMG 18311)

Sub-pathway: L-asparagine from L-aspartate (ammonia route)
Step 1 of 1: Aspartate--ammonia ligase, gene asnA (stu0377), UniProt Q5M5S6, EC 6.3.1.1
  L-aspartate + NH4(+) + ATP = L-asparagine + AMP + diphosphate + H(+) [RHEA:11372]
  Location: Cytoplasm
  Evidence for the pathway: by sequence model

Pathway: L-asparagine biosynthesis (amino-acid biosynthesis) in Streptococcus thermophilus (strain ATCC BAA-250 / LMG 18311).
